RAD21: innate immunity interactions
Curated in InnateDB. Organism: Homo sapiens.

- CDC34 interacts with RAD21 (physical association). two hybrid, PMID 22145905; affinity chromatography technology, PMID 22145905
- CSTB interacts with RAD21 (physical association). two hybrid, PMID 22145905
- DAPK3 interacts with RAD21 (physical association). two hybrid, PMID 22145905; affinity chromatography technology, PMID 22145905
- IL7R interacts with RAD21 (physical association). two hybrid, PMID 22145905
- RAD21 interacts with CFL1 (physical association). two hybrid, PMID 22145905
- RAD21 interacts with DYNLT1 (physical association). two hybrid, PMID 22145905
- RAD21 interacts with FHL3 (physical association). two hybrid, PMID 22145905; affinity chromatography technology, PMID 22145905
- RAD21 interacts with FLNB (physical association). two hybrid, PMID 22145905
- RAD21 interacts with HNRNPH2 (physical association). two hybrid, PMID 22145905
- RAD21 interacts with MSRB2 (physical association). two hybrid, PMID 22145905
- RAD21 interacts with PPP1R15A (physical association). two hybrid, PMID 22145905; affinity chromatography technology, PMID 22145905
- RAD21 interacts with PPP1R15B (physical association). two hybrid, PMID 22145905
- RAD21 interacts with PTGS2 (physical association). two hybrid, PMID 22145905
- RAD21 interacts with RPL10 (physical association). two hybrid, PMID 22145905
- RAD21 interacts with RPL35A (physical association). two hybrid, PMID 22145905
- RAD21 interacts with TMSB4X (physical association). two hybrid, PMID 22145905
- RAD21 interacts with TNFRSF14 (physical association). two hybrid, PMID 22145905
- RAD21 interacts with WNT2B (physical association). two hybrid, PMID 22145905
- RAD21 interacts with ZNF80 (physical association). two hybrid, PMID 22145905
- RNF2 interacts with RAD21 (physical association). anti bait coimmunoprecipitation, epithelial cell, prostate gland, PMID 24457600; affinity chromatography technology, PMID 24457600
- SMC1A interacts with RAD21 (physical association). affinity chromatography technology, PMID 17112726; affinity chromatography technology, PMID 11590136; two hybrid, PMID 22145905; affinity chromatography technology, PMID 15737063; affinity chromatography technology, PMID 22145905; anti bait coimmunoprecipitation, PMID 23242214; anti bait coimmunoprecipitation, PMID 22885700